A biochemical reaction

## Equation
2 1-O-Sinapoyl-beta-D-glucose <=> 1,2-Bis-O-sinapoyl-beta-D-glucose + D-Glucose

## Compounds
* D-Glucose (C00031, C6H12O6)
* 1-O-Sinapoyl-beta-D-glucose (C01175, C17H22O10)
* 1,2-Bis-O-sinapoyl-beta-D-glucose (C04275, C28H32O14)

## Substrate-product pairs
* D-Glucose / 1-O-Sinapoyl-beta-D-glucose (RC00055)
* 1-O-Sinapoyl-beta-D-glucose / 1,2-Bis-O-sinapoyl-beta-D-glucose (RC00055)

Name of this reaction: 1-O-sinapoyl-beta-D-glucose:1-O-sinapoyl-beta-D-glucose 1-O-sinapoyltransferase
KEGG reaction R00063
Also called: 1-O-(4-hydroxy-3,5-dimethoxycinnamoyl)-beta-D-glucoside:1-O-(4-hydroxy-3,5-dimethoxycinnamoyl-beta-D-glucoside 1-O-sinapoyltransferase

## Enzymes
* sinapoylglucose---sinapoylglucose O-sinapoyltransferase (EC 2.3.1.103)

## Cross-references
* RHEA: 22667
